Enzyme class EC 3.1.25.-: Hydrolases > Acting on ester bonds > Site-specific endodeoxyribonucleases specific for altered bases

Members:

- EC 3.1.25.1: deoxyribonuclease (pyrimidine dimer). Endonucleolytic cleavage near pyrimidine dimers to products with 5'-phosphate
- EC 3.1.25.2: Transferred entry: 4.2.99.18 (DNA-(apurinic or apyrimidinic site) lyase)
